Ligand: tazarotene
Type: synthetic organic, approved drug

Targets:
Retinoic acid receptor-α [RARA] (agonist, family selective; pEC50 7.2; human; PMID 19058965)
Retinoic acid receptor-β [RARB] (agonist, family selective; pEC50 9.1; human; PMID 19058965)
Retinoic acid receptor-γ [RARG] (agonist, family selective; pEC50 7.4; human; PMID 19058965)